Influence of type III effectors on MAPK signaling pathways
Behind the lines–actions of bacterial type III effector proteins in plant cells. Daniela Büttner. FEMS Microbiol Rev. 2016 Nov;40(6):894-937. PMC5091034, F3

Influence of type III effectors on MAPK signaling pathways. (A) Schematic overview on MAPK signaling pathways involved in plant defense responses. During plant defense responses, two MAPK signaling pathways are activated which involve (i) MPK3/MPK6 and MKK4/MKK5 and (ii) MPK4 and MKK1/MKK2, respectively. The MP2Ks of both pathways are activated by the MP3K MEKK1, however, MPK3 and MPK6 can also be activated independently of MEKK1 (Suarez-Rodriguez et al.). The activation of MAPKs directly or indirectly leads to the release of transcription factors (TFs), which trigger the expression of defense genes. Known substrates of MPK4 are MKS1, RIN4 and the MP3K MEKK2 (also designated SUMM1). Phosphorylation of MKS1 by MPK4 leads to the release of the MKS1-bound TF WRKY33, which subsequently activates gene expression. MPK4 also phosphorylates the MAP3K MEKK2 and presumably results in its inactivation. MPK4-mediated inactivation of MEKK2 leads to the suppression of ETI responses triggered by the CC-NB-LRR R protein SUMM2, which likely guards MEKK2 (see the text for details). (B) HopF2 from P. syringae interferes with MPK3/MPK6 signaling pathway. The mono-ADP-RT HopF2 ADP-ribosylates and thus inactivates MKK5 and suppresses the MPK3/MPK6-mediated signaling pathway (indicated by dashed arrows). HopF2 also interacts with MPK6, yet, the outcome of this interaction is unknown. (C) The putative phosphothreonine lyase HopAI1 from P. syringae inhibits the activity of MAPKs. HopAI1 dephosphorylates MPK3 and MPK6 and thus interferes with the MPK3/MPK6 signaling pathway. Furthermore, HopAI1 suppresses the kinase activity of MPK4 and thus the phosphorylation of the MPK4 substrates MKS1 and MEKK2. It has not yet been shown whether HopAI1 also interferes with the MPK4-mediated phosphorylation of RIN4 (indicated by a dashed arrow and a questionmark). The loss of MPK4 activity leads to the activation of MEKK2 (indicated by a red asterisk), which in turn triggers SUMM2-mediated ETI (see the text for details). (D) AvrB from P. syringae activates MPK4. AvrB interacts with MPK4 and leads to its phosphorylation and thus activation. The efficient interaction between AvrB and MPK4 depends on RAR1, which presumably acts as a linker between AvrB and Hsp90. Hsp90 promotes the activity of MPK4 as is indicated by a red asterisk (see the text for details).

Candidate Homo sapiens genes, from OCR of the figure and alias matching: MKS1
